A drug

## Properties
* Formula: C22H36O5
* Exact mass: 380.2563
* Mol weight: 380.52

## Efficacy
* Vasodilator, Prostaglandin E1 receptor agonist

## Targets
* PTGER1

## Pathways of the targets
* Calcium signaling pathway (hsa04020)
* Neuroactive ligand-receptor interaction (hsa04080)

## Class
* Blood modifier agent
* DG01950  Antithrombotic agent
* DG01712  Antiplatelet agent
* Hormonal agent
* DG01961  Prostaglandin derivative
* DG01611  Prostaglandin E1 derivative

The drug described above: Limaprost (INN)
KEGG drug D02722

## Classification
* Anatomical Therapeutic Chemical (ATC) classification > B BLOOD AND BLOOD FORMING ORGANS > B01 ANTITHROMBOTIC AGENTS > B01A ANTITHROMBOTIC AGENTS > B01AC Platelet aggregation inhibitors excl. heparin > B01AC28 Limaprost
* Drug groups > Blood modifier agent > DG01950  Antithrombotic agent > DG01712  Antiplatelet agent > DG01271  Limaprost
* Drug groups > Hormonal agent > DG01961  Prostaglandin derivative > DG01611  Prostaglandin E1 derivative > DG01271  Limaprost
* Target-based classification of drugs > G Protein-coupled receptors > Rhodopsin family > Prostaglandin > PTGER1

## Comment
* ATC code: B01AC28
* Chemical structure group: DG01271
* Product (DG01271): D02860<JP>

## Cross-references
* CAS: 74397-12-9
* PubChem: 17396889
* LigandBox: D02722
* NIKKAJI: J23.220C
